coproporphyrin III (Homo sapiens): relations recorded in Recon X
The pairs below are inferred automatically from reactions and complexes. Any citations are for those, not for the pair itself.

coproporphyrin III is produced from coproporphyrinogen III(4-) [PMID 11281297].
coproporphyrin III is used to produce coproporphyrinogen III(4-) [PMID 11281297].